mt-Tv (MGI:MGI:102472)
GO-CAM causal activity model. Organism: Mus musculus.

Annotated activities:
- mt-Tv acts causally upstream of or within translational elongation [author statement supported by traceable reference: PMID 7332926]
- mt-Tv has triplet codon-amino acid adaptor activity [sequence similarity: PMID 7332926]
Other statements:
- mt-Tv (located in mitochondrion) [author statement supported by traceable reference: PMID 7332926]